Organism: Escherichia coli K-12

Subunits
Carbamate kinase-like protein yahI (yahI, UniProt P77624). Involved in cellular amino acid biosynthetic process. Specific function unknown.
putative carbonate kinase (ybcF, UniProt P37306), EC 2.7.2.2
Carbamate kinase-like protein yqeA (yqeA, UniProt Q46807). Involved in cellular amino acid biosynthetic process. Specific function unknown.

Reactions catalysed
Carbon dioxide + Water => Carbamic acid

Enzyme or complex: carbonate dehydratase